# ATP-binding cassette, subfamily D (ALD), member 3
KEGG ortholog K05677
Symbol: ABCD3, PMP70
EC: 7.6.2.4

Pathways
- ABC transporters (map02010)
- Peroxisome (map04146)

Diseases
- Congenital bile acid synthesis defect (H00628)
- Oculopharyngodistal myopathy (H02513)

Functional classification
- KEGG Orthology (KO) > Brite Hierarchies > Protein families: signaling and cellular processes > Transporters
- Enzymes > 7. Translocases > 7.6  Catalysing the translocation of other compounds > 7.6.2  Linked to the hydrolysis of a nucleoside triphosphate > 7.6.2.4  ABC-type fatty-acyl-CoA transporter
- Transporters > ABC transporters, eukaryotic type > ABCD (ALD) subfamily > ABCD3 subgroup

Genes in model organisms
- Homo sapiens (human): ABCD3
- Mus musculus (house mouse): Abcd3
- Drosophila melanogaster (fruit fly): Abcd3
- Caenorhabditis elegans (nematode): pmp-1, pmp-2
- Rattus norvegicus (rat): Abcd3
- Danio rerio (zebrafish): abcd3b, abcd3a

Cross-references
- TC: 3.A.1.203.1

References
- Roerig P et al. Characterization and functional analysis of the nucleotide binding fold in human peroxisomal ATP binding cassette transporters. FEBS Lett 492:66-72 (2001) doi:10.1016/S0014-5793(01)02235-9
